EC 4.2.1.175: phenyllactyl-CoA dehydratase (BRENDA)
BRENDA pathways: phenylalanine metabolism; tryptophan metabolism; tyrosine metabolism
MetaCyc pathways: L-phenylalanine degradation VI (reductive Stickland reaction); L-tryptophan degradation XIII (reductive Stickland reaction); L-tyrosine degradation V (reductive Stickland reaction)

Dickert, S.; Pierik, A.J.; Linder, D.; Buckel, W. The involvement of coenzyme A esters in the dehydration of (R)-phenyllactate to (E)-cinnamate by Clostridium sporogenes (2000), Eur. J. Biochem., 267, 3874-3884.
Organisms: Clostridium sporogenes, Clostridium sporogenes ATCC 3584
Protein: fldB (Q93AL9), fldC (Q93AL8) (Q93AL9: subunit FldB, Q93AL8: subunit FldB) [Clostridium sporogenes, Clostridium sporogenes ATCC 3584]
Natural substrates and products: (R)-3-phenyllactoyl-CoA -> (2E)-3-phenylprop-2-enoyl-CoA + H2O (the enzyme is involved in fermentation of phenylalanine; product: i.e. (E)-cinnamoyl-CoA, (E)-3-phenylacryloyl-CoA) [Clostridium sporogenes, Clostridium sporogenes ATCC 3584]
Substrates and products: (R)-3-phenyllactoyl-CoA -> (2E)-3-phenylprop-2-enoyl-CoA + H2O (product: i.e. (E)-cinnamoyl-CoA, (E)-3-phenylacryloyl-CoA) [Clostridium sporogenes, Clostridium sporogenes ATCC 3584]
Cofactors: FAD (enzyme contains FAD) [Clostridium sporogenes]; [4Fe-4S]-center (contains a [4Fe-4S]2+ cluster) [Clostridium sporogenes]
Function: metabolism (the enzyme is involved in fermentation of phenylalanine) [Clostridium sporogenes]
Subunits: heterotrimer (1 * 46000 (FldA), 1 * 43000 (FldB), 1 * 40000 (FldC), the 46000 Da FldA subunit mediates CoA-transfer to phenyllactate, subunits FldBC mediate dehydration of phenyllactyl-CoA to cinnamoyl-CoA, SDS-PAGE) [Clostridium sporogenes]
Molecular weight: 40000 Da (1 * 46000 (FldA), 1 * 43000 (FldB), 1 * 40000 (FldC), the 46000 Da FldA subunit mediates CoA-transfer to phenyllactate, subunits FldBC mediate dehydration of phenyllactyl-CoA to cinnamoyl-CoA, SDS-PAGE) [Clostridium sporogenes]; 43000 Da (1 * 46000 (FldA), 1 * 43000 (FldB), 1 * 40000 (FldC), the 46000 Da FldA subunit mediates CoA-transfer to phenyllactate, subunits FldBC mediate dehydration of phenyllactyl-CoA to cinnamoyl-CoA, SDS-PAGE) [Clostridium sporogenes]; 46000 Da (1 * 46000 (FldA), 1 * 43000 (FldB), 1 * 40000 (FldC), the 46000 Da FldA subunit mediates CoA-transfer to phenyllactate, subunits FldBC mediate dehydration of phenyllactyl-CoA to cinnamoyl-CoA, SDS-PAGE) [Clostridium sporogenes]
pH optimum: 8 (assay at) [Clostridium sporogenes]
Temperature optimum: 20 °C (assay at) [Clostridium sporogenes]
Stability: oxygen sensitive with a half-life of approximately 12 h [Clostridium sporogenes]
Names used: (R)-phenyllactyl-CoA dehydratase [Clostridium sporogenes]; FldBC [Clostridium sporogenes]

Parthasarathy, A.; Kahnt, J.; Chowdhury, N.P.; Buckel, W. Phenylalanine catabolism in Archaeoglobus fulgidus VC-16 (2013), Arch. Microbiol., 195, 781-797 .
Organisms: Archaeoglobus fulgidus, Archaeoglobus fulgidus VC-16
Substrates and products: (R)-3-(phenyl)lactoyl-CoA -> (E)-cinnamoyl-CoA + H2O [Archaeoglobus fulgidus, Archaeoglobus fulgidus VC-16]
Specific activity: 1030 µmol/min/mg (pH 8.0, 65°C) [Archaeoglobus fulgidus]
Function: metabolism (phenylalanine catabolism in the hyperthermophilic archaeon Archaeoglobus fulgidus involves phenylalanine:2-oxoglutarate aminotransferase, phenyllactate dehydrogenase, radical iron-sulfur 3-phenyllactyl-CoA dehydratase, phenylpropionyl-CoA dehydrogenase, aryl pyruvate ferredoxin oxidoreductase, ADP-forming acetyl-CoA synthetase and family III CoA-transferase. The pathway is not fermentative but coupled to sulfate reduction) [Archaeoglobus fulgidus]
pH optimum: 8 (assay at) [Archaeoglobus fulgidus]
Temperature optimum: 65 °C (assay at) [Archaeoglobus fulgidus]
Names used: radical iron-sulfur 3-phenyllactyl-CoA dehydratase [Archaeoglobus fulgidus]

Kim, J.; Hetzel, M.; Boiangiu, C.; Buckel, W. Dehydration of (R)-2-hydroxyacyl-CoA to enoyl-CoA in the fermentation of alpha-amino acids by anaerobic bacteria (2004), FEMS Microbiol. Rev., 28, 455-468 .
Organisms: Clostridium sporogenes
Protein: fldB (Q93AL9) (and Q93AL8 Q93AL9 i.e. alpha-subunit FldB, Q93AL8 i.e. beta-subunit FldC)
Function: physiological function comparison of 2-hydroxyglutaryl-CoA dehydratase from Acidaminococcus fermentans, Clostridium symbiosum and Fusobacterium nucleatum, 2-phenyllactate dehydratase from Clostridium sporogenes, 2-hydroxyisocaproyl-CoA dehydratase from Clostridium difficile, and lactyl-CoA dehydratase from Clostridium propionicum. The 2-hydroxyacyl-CoA dehydratases are two-component systems composed of an extremely oxygen-sensitive component A, an activator, and component D, the actual dehydratase. Component A, a homodimer with one [4Fe-4S]cluster, transfers an electron to component D, a heterodimer with 1-2 [4Fe-4S] clusters and FMN, concomitant with hydrolysis of two ATP. From component D the electron is further transferred to the substrate, where it facilitates elimination of the hydroxyl group. In the resulting enoxyradical the beta-hydrogen is activated. After elimination the electron is handed-over to the next incoming substrate without further hydrolysis of ATP. The helix-cluster-helix architecture of component A forms an angle of 105°, which probably opens to 180° upon binding of ATP resembling an archer shooting arrows Clostridium sporogenes

Dickert, S.; Pierik, A.J.; Buckel, W. Molecular characterization of phenyllactate dehydratase and its initiator from Clostridium sporogenes (2002), Mol. Microbiol., 44, 49-60 .
Organisms: Clostridium sporogenes
Protein: fldB (Q93AL9), fldC (Q93AL8) (Q93AL9 i.e. alpha-subunit FldB, Q93AL8 i.e. beta-subunit FldC)
Substrates and products: (R)-3-(4-hydroxyphenyl)lactoyl-CoA -> (E)-4-coumaroyl-CoA + H2O; (R)-3-(indol-3-yl)lactoyl-CoA -> 3-(indol-3-yl)acryloyl-CoA + H2O; (R)-3-(phenyl)lactoyl-CoA -> (E)-cinnamoyl-CoA + H2O
Function: physiological function (heterotrimeric phenyllactate dehydratase, FldABC, catalyses the reversible dehydration of (R)-phenyllactate to (E)-cinnamate in two steps: first CoA-transfer from the cofactor cinnamoyl-CoA to phenyllactate to yield phenyllactyl-CoA and the product cinnamate mediated by FldA, a (R)-phenyllactate CoA-transferase, second dehydration of phenyllactyl-CoA to cinnamoyl-CoA mediated by heterodimeric FldBC, a phenyllactyl-CoA dehydratase. Phenyllactate dehydratase requires initiation by ATP, MgCl2 and a reducing agent such as dithionite mediated by an extremely oxygen-sensitive initiator protein (FldI) present in the cell-free extract)
Subunits: x * 46239, subunit FldB, and x * 43150, subunit FldC, calculated from sequence. X * 45490, subunit FldB, and x * 37420, subunit FldC, MALDI-TOF
pI: 5.9 (subunit FldB, calculated from sequence)
Names used: (R)-phenyllactyl-CoA dehydratase; FldB; FldC

Kim, J.; Darley, D.; Buckel, W.; Pierik, A. An allylic ketyl radical intermediate in clostridial amino-acid fermentation (2008), Nature, 452, 239-242 .
Organisms: Clostridium sporogenes
Protein: fldB (Q93AL9), fldC (Q93AL8) (Q93AL9 i.e. alpha-subunit FldB, Q93AL8 i.e. beta-subunit FldC)
Function: metabolism (reaction may employ a ketyl radical intermediate)

Dodd, D.; Spitzer, M.; Van Treuren, W.; Merrill, B.; Hryckowian, A.; Higginbottom, S.; Le, A.; Cowan, T.; Nolan, G.; Fischbach, M.; Sonnenburg, J. A gut bacterial pathway metabolizes aromatic amino acids into nine circulating metabolites (2017), Nature, 551, 648-652 .
Organisms: Clostridium sporogenes
Protein: fldB (Q93AL9), fldC (Q93AL8) (Q93AL9 i.e. alpha-subunit FldB, Q93AL8 i.e. beta-subunit FldC)
Function: physiological function (FldC is essential for the reductive metabolism of aromatic amino acids phenylalanine, tyrosine and tryptophan)
Application: medicine (in mice colonized by a wild-type Clostridium sporogenes strain, the mean indolepropionic acid concentration is around 80 microM, but in mice colonized with theFfldC mutant, indolepropionic acid is undetectable. Animals colonized by the FldC mutant exhibit significantly elevated frequencies of circulating myeloid cells, including neutrophils and classical (Ly6C+) monocytes, as well as increased antigen-experienced effector/memory T cells. Mice colonized by the FldC mutant strain show a significant increase in circulating Clostridium sporogenes-specific IgG)
Names used: FldC